The Sheddase (Sheddase) Family (TC 8.A.77)

Transporter Classification Database family. Class 8: Accessory Factors Involved in Transport; subclass 8.A: Auxiliary transport proteins. Superfamily: Protease Inhibitor-like (PI-l) Superfamily.

Ectodomain shedding of integral membrane receptors, channels and transporters results in the release of soluble molecules and modification of the transmembrane portions of the substrate proteins to mediate or modulate extracellular and intracellular signalling. Ectodomain shedding is stimulated by a variety of mechanisms, including the activation of P2 receptors by extracellular nucleotides. Metalloproteinases play the primary role in the shedding of various cell surface molecules including amyloid precursor protein, CD23, CD62L, and members of the epidermal growth factor, immunoglobulin and tumour necrosis factor families. Pupovac and Sluyter 2016 discuss the mechanisms involved in shedding, demonstrating central roles for the P2 receptors, P2X7 (TC# 1.A.7.1.3) and P2Y2 (TC# 9.A.14.13.16), and the sheddases, ADAM10 and ADAM17, in this process.

ADAM10 is ubiquitously expressed and essential for embryonic development through activation of Notch proteins (Saftig and Lichtenthaler 2015). ADAM10 regulates over 40 other transmembrane proteins and acts as a 'molecular scissor' by removing their extracellular regions (Matthews et al. 2017). It is also a receptor for alpha-toxin, a major virulence factor of Staphylococcus aureus (Shah et al. 2018). Levels of the transmembrane ADAM9 and ADAM18 at the cell surface are regulated by sorting nexin9 (SNX9) (Mygind et al. 2018).

The ADAM11 protein (8.A.77.2.1) is an auxilary protein responsible for the localization of Kv1.1 and Kv1.2 K+ channel subunit complexes to the distal terminai of certain nerve cells (Kole et al. 2015). Direct interaction with Kv1 channel proteins has been demonstrated.